LAS1L-PELP1-TEX10-WDR18-NOL9-SENP3 complex
Homo sapiens, CORUM

The authors demonstrate that all these proteins localize to the nucleolus and cosediment with the pre-60S ribosomal particle and that they are required for efficient processing of the 28S rRNA.

Functions: nucleolus; rRNA processing; ribosome biogenesis
Cell line: HEK 293T cell lysates, HCT116 nuclear cell extracts
Purification: coimmunoprecipitation; cosedimentation through density gradient
Reference: PMID 22190735

Subunits (6):
- LAS1L (LAS1 like ribosome biogenesis factor): Ribosomal biogenesis protein LAS1L
- NOL9 (nucleolar protein 9): Polynucleotide 5'-hydroxyl-kinase NOL9
- PELP1 (proline, glutamate and leucine rich protein 1): Proline-, glutamic acid- and leucine-rich protein 1
- SENP3 (SUMO specific peptidase 3): Sentrin-specific protease 3
- TEX10 (testis expressed 10): Testis-expressed protein 10
- WDR18 (WD repeat domain 18): WD repeat-containing protein 18
